DAN domain family member 5
KEGG ortholog K25479
Symbol: DAND5, CERL2

## Diseases
* Heterotaxy (H00632)

## Functional classification
* KEGG Orthology (KO) > Not Included in Pathway or Brite > Unclassified: signaling and cellular processes > Signaling proteins

## Genes in model organisms
* Homo sapiens (human): DAND5
* Mus musculus (house mouse): Dand5
* Rattus norvegicus (rat): Dand5

## Cross-references
* GO: 0016015

## References
* Marques S et al. The activity of the Nodal antagonist Cerl-2 in the mouse node is required for correct L/R body axis. Genes Dev 18:2342-7 (2004) PMID:15466485
